Organism: Listeria monocytogenes serotype 4b (strain F2365)

Sub-pathway: (S)-tetrahydrodipicolinate from L-aspartate
Step 3 of 4: 4-hydroxy-tetrahydrodipicolinate synthase, gene dapA (LMOf2365_1454), UniProt Q71ZN5, EC 4.3.3.7
  L-aspartate 4-semialdehyde + pyruvate = (2S,4S)-4-hydroxy-2,3,4,5-tetrahydrodipicolinate + H2O + H(+) [RHEA:34171]
  Location: Cytoplasm
  Evidence for the pathway: by sequence model
Step 4 of 4: 4-hydroxy-tetrahydrodipicolinate reductase, gene dapB (LMOf2365_1936), UniProt Q71YA8, EC 1.17.1.8
  (S)-2,3,4,5-tetrahydrodipicolinate + NAD(+) + H2O = (2S,4S)-4-hydroxy-2,3,4,5-tetrahydrodipicolinate + NADH + H(+) [RHEA:35323]
  (S)-2,3,4,5-tetrahydrodipicolinate + NADP(+) + H2O = (2S,4S)-4-hydroxy-2,3,4,5-tetrahydrodipicolinate + NADPH + H(+) [RHEA:35331]
  Location: Cytoplasm
  Function: Catalyzes the conversion of 4-hydroxy-tetrahydrodipicolinate (HTPA) to tetrahydrodipicolinate.
  Evidence for the pathway: by sequence model

Sub-pathway: LL-2,6-diaminopimelate from (S)-tetrahydrodipicolinate (acetylase route)
Step 1 of 3: 2,3,4,5-tetrahydropyridine-2,6-dicarboxylate N-acetyltransferase, gene dapH (LMOf2365_1032), UniProt Q721F5, EC 2.3.1.89
  (S)-2,3,4,5-tetrahydrodipicolinate + acetyl-CoA + H2O = L-2-acetamido-6-oxoheptanedioate + CoA [RHEA:13085]
  Function: Catalyzes the transfer of an acetyl group from acetyl-CoA to tetrahydrodipicolinate.
  Evidence for the pathway: by sequence model
Step 3 of 3: N-acetyldiaminopimelate deacetylase, gene LMOf2365_1033, UniProt Q721F4, EC 3.5.1.47
  N-acetyl-(2S,6S)-2,6-diaminopimelate + H2O = (2S,6S)-2,6-diaminopimelate + acetate [RHEA:20405]
  Function: Catalyzes the conversion of N-acetyl-diaminopimelate to diaminopimelate and acetate.
  Evidence for the pathway: by sequence model

Sub-pathway: DL-2,6-diaminopimelate from LL-2,6-diaminopimelate
Step 1 of 1: Diaminopimelate epimerase, gene dapF (LMOf2365_2043), UniProt Q71Y02, EC 5.1.1.7
  (2S,6S)-2,6-diaminopimelate = meso-2,6-diaminopimelate [RHEA:15393]
  Location: Cytoplasm
  Evidence for the pathway: by sequence model

Pathway: L-lysine biosynthesis via DAP pathway (amino-acid biosynthesis) in Listeria monocytogenes serotype 4b (strain F2365).
